Reaction: (E)-4-coumarate + NADP(+) + H2O = (E)-cinnamate + H(+) + O2 + NADPH
Mass and charge balanced.
Compounds:
- (E)-4-coumarate (MNXM1370019; chebi:12876), C9H7O3, charge -1, SMILES O=C([O-])/C=C/C1=CC=C(O)C=C1
- NADP(+) (MNXM5; chebi:58349), C21H25N7O17P3, charge -3, SMILES NC(=O)C1=CC=C[N+]([C@@H]2O[C@H](COP(=O)([O-])OP(=O)([O-])OC[C@H]3O[C@@H](N4C=NC5=C4N=CN=C5N)[C@H](OP(=O)([O-])[O-])[C@@H]3O)[C@@H](O)[C@H]2O)=C1
- H2O (WATER; mnx:WATER), H2O, charge 0, SMILES [H]O[H]
- (E)-cinnamate (MNXM1371727; chebi:15669), C9H7O2, charge -1, SMILES O=C([O-])/C=C/C1=CC=CC=C1
- H(+) (MNXM1; mnx:PROTON), H, charge 1, SMILES [H+]
- O2 (MNXM735438; chebi:15379), O2, charge 0, SMILES O=O
- NADPH (MNXM738702; chebi:57783), C21H26N7O17P3, charge -4, SMILES NC(=O)C1=CN([C@@H]2O[C@H](COP(=O)([O-])OP(=O)([O-])OC[C@H]3O[C@@H](N4C=NC5=C4N=CN=C5N)[C@H](OP(=O)([O-])[O-])[C@@H]3O)[C@@H](O)[C@H]2O)C=CC1

The same reaction in each source database:
- ModelSEED: NADPH + O2 + H+ + (E)-Cinnamate = H2O + NADP + 4-Coumarate
- VMH: Nicotinamide adenine dinucleotide phosphate - reduced + O2 + h + trans-Cinnamate => Water + Nicotinamide adenine dinucleotide phosphate + trans-4-coumarate

Names: trans-cinnamate,NADPH:oxygen oxidoreductase (4-hydroxylating); CA4H; R02253; cinnamate 4-hydroxylase; cinnamate 4-monooxygenase; cinnamate hydroxylase; cinnamic 4-hydroxylase; cinnamic acid 4-hydroxylase; cinnamic acid 4-monooxygenase; cinnamic acid p-hydroxylase; cytochrome P450 cinnamate 4-hydroxylase; hydroxylase, cinnamate 4-; oxygenase, cinnamate 4-mono-; t-cinnamic acid hydroxylase; trans-cinnamate 4-hydroxylase; trans-cinnamate 4-monooxygenase; trans-cinnamic acid 4-hydroxylase; TRANS-CINNAMATE-4-MONOOXYGENASE-RXN.r
EC numbers: 1.14.13.11 (Transferred entry: 1.14.14.91)
Source identifiers: ModelSEED rxn01611, ModelSEED rxn27340, VMH CINNMOR
MetaNetX MNXR197836
